Copper (part 2 of 14)
Homo sapiens, Comparative Toxicogenomics Database, MeSH D003300

- Penicillamine inhibits the reaction [[[[APP protein modified form binds to Copper] which co-treated with Ascorbic Acid] results in increased oxidation of Phosphatidylcholines] which results in increased chemical synthesis of phosphatidylcholine hydroperoxide] (PMID 17964426)
- Plant Extracts inhibits the reaction [Copper results in increased expression of APP mRNA] (PMID 16962711)
- Plant Extracts inhibits the reaction [Copper results in increased expression of APP protein] (PMID 16962711)
- Plant Extracts inhibits the reaction [Copper results in increased secretion of APP protein] (PMID 16962711)
- pyrazolanthrone inhibits the reaction [[Clioquinol co-treated with Copper] results in decreased expression of APP protein alternative form] (PMID 16648635)
- SB 203580 inhibits the reaction [Copper results in increased expression of APP mRNA] (PMID 18583042)
- SB 216763 inhibits the reaction [Copper affects the localization of APP protein] (PMID 24610780)
- Trientine inhibits the reaction [[[[APP protein modified form binds to Copper] which co-treated with Ascorbic Acid] results in increased oxidation of phosphatidylcholine hydroperoxide] which results in increased chemical synthesis of 4-hydroxy-2-nonenal] (PMID 17964426)
- Trientine inhibits the reaction [[[[APP protein modified form binds to Copper] which co-treated with Ascorbic Acid] results in increased oxidation of Phosphatidylcholines] which results in increased chemical synthesis of phosphatidylcholine hydroperoxide] (PMID 17964426)
- Zinc inhibits the reaction [APP protein modified form results in increased reduction of Copper] (PMID 12572668)
- Zinc inhibits the reaction [APP protein results in increased reduction of Copper] (PMID 12572668)
- [NSC 689534 binds to Copper] which results in decreased expression of APPL1 mRNA (PMID 20971185)
- [NSC 689534 binds to Copper] which results in increased expression of AQP11 mRNA (PMID 20971185)
- [NSC 689534 binds to Copper] which results in increased expression of AQP3 mRNA (PMID 20971185)
- [Clioquinol binds to Copper] which results in decreased expression of AR protein (PMID 17308104)
- [Disulfiram binds to Copper] which results in decreased expression of ARC mRNA (PMID 24690739)
- [NSC 689534 binds to Copper] which results in increased expression of ARC mRNA (PMID 20971185)
- ARF1 mutant form inhibits the reaction [ATP7A gene mutant form results in decreased export of and results in increased abundance of Copper] (PMID 21034850)
- ARF1 mutant form results in decreased uptake of and results in decreased abundance of Copper (PMID 21034850)
- [NSC 689534 binds to Copper] which results in increased expression of ARF1 mRNA (PMID 20971185)
- [NSC 689534 binds to Copper] which results in decreased expression of ARHGAP11A mRNA (PMID 20971185)
- [NSC 689534 binds to Copper] which results in decreased expression of ARHGAP22 mRNA (PMID 20971185)
- [NSC 689534 binds to Copper] which results in increased expression of ARHGAP26 mRNA (PMID 20971185)
- [NSC 689534 binds to Copper] which results in decreased expression of ARHGAP32 mRNA (PMID 20971185)
- [NSC 689534 binds to Copper] which results in increased expression of ARHGEF2 mRNA (PMID 20971185)
- [NSC 689534 binds to Copper] which results in decreased expression of ARHGEF26 mRNA (PMID 20971185)
- [NSC 689534 binds to Copper] which results in increased expression of ARHGEF28 mRNA (PMID 20971185)
- [NSC 689534 binds to Copper] which results in increased expression of ARL5B mRNA (PMID 20971185)
- [NSC 689534 binds to Copper] which results in increased expression of ARL8B mRNA (PMID 20971185)
- [NSC 689534 binds to Copper] which results in decreased expression of ARMC10 mRNA (PMID 20971185)
- [NSC 689534 binds to Copper] which results in decreased expression of ARMC6 mRNA (PMID 20971185)
- [NSC 689534 binds to Copper] which results in decreased expression of ARMC9 mRNA (PMID 20971185)
- [NSC 689534 binds to Copper] which results in increased expression of ARMCX5 mRNA (PMID 20971185)
- [Chelating Agents binds to Copper] which results in decreased expression of ARRB1 mRNA (PMID 30911355)
- [NSC 689534 binds to Copper] which results in decreased expression of ARRB1 mRNA (PMID 20971185)
- [Chelating Agents binds to Copper] which results in decreased expression of ARRB2 mRNA (PMID 30911355)
- [NSC 689534 binds to Copper] which results in increased expression of ARRDC4 mRNA (PMID 20971185)
- [NSC 689534 binds to Copper] which results in increased expression of ARSD mRNA (PMID 20971185)
- [NSC 689534 binds to Copper] which results in decreased expression of ASB13 mRNA (PMID 20971185)
- [NSC 689534 binds to Copper] which results in decreased expression of ASB9 mRNA (PMID 20971185)
- [NSC 689534 binds to Copper] which results in decreased expression of ASF1B mRNA (PMID 20971185)
- [Disulfiram binds to Copper] which results in decreased expression of ASGR1 mRNA (PMID 24690739)
- [NSC 689534 binds to Copper] which results in decreased expression of ASIC1 mRNA (PMID 20971185)
- [Disulfiram binds to Copper] which results in increased expression of ASMTL mRNA (PMID 24690739)
- [Disulfiram binds to Copper] which results in increased expression of ASNS mRNA (PMID 24690739)
- [NSC 689534 binds to Copper] which results in increased expression of ASNS mRNA (PMID 20971185)
- [NSC 689534 binds to Copper] which results in increased expression of ASPH mRNA (PMID 20971185)
- [NSC 689534 binds to Copper] which results in decreased expression of ASRGL1 mRNA (PMID 20971185)
- [NSC 689534 binds to Copper] which results in decreased expression of ASTN2 mRNA (PMID 20971185)
- [NSC 689534 binds to Copper] which results in decreased expression of ATAD2 mRNA (PMID 20971185)
- [NSC 689534 binds to Copper] which results in decreased expression of ATAD3A mRNA (PMID 20971185)
- Copper promotes the reaction [Disulfiram results in decreased activity of ATF1 protein] (PMID 15367699)
- [Disulfiram co-treated with Copper] results in decreased activity of ATF1 protein (PMID 15367699)
- [Chelating Agents binds to Copper] which results in increased expression of ATF2 mRNA (PMID 30911355)
- Copper promotes the reaction [Disulfiram results in decreased activity of ATF2 protein] (PMID 15367699)
- [Disulfiram co-treated with Copper] results in decreased activity of ATF2 protein (PMID 15367699)
- [Disulfiram binds to Copper] which results in decreased expression of ATF3 mRNA (PMID 24690739)
- [NSC 689534 binds to Copper] which results in increased expression of ATF3 mRNA (PMID 20971185)
- [Chelating Agents binds to Copper] which results in increased expression of ATF4 mRNA (PMID 30911355)
- [Chelating Agents binds to Copper] which results in decreased expression of ATF5 mRNA (PMID 31162603)
- [Disulfiram binds to Copper] which results in decreased expression of ATG101 mRNA (PMID 24690739)
- [Chelating Agents binds to Copper] which results in increased expression of ATM mRNA (PMID 30911355)
- [ethyl maltol results in increased susceptibility to [Copper Sulfate results in increased abundance of Copper]] which results in increased phosphorylation of ATM protein (PMID 33271249)
- ATOX1 protein affects the transport of Copper (PMID 12872841)
- ATOX1 protein binds to Copper (PMID 16571664, 25673218)
- [ATOX1 protein binds to Copper] which binds to ATP7B protein (PMID 16571664)
- [[ATOX1 protein binds to Copper] which binds to ATP7B protein] inhibits the reaction [ATOX1 protein binds to Copper] (PMID 16571664)
- [[ATOX1 protein binds to Copper] which binds to ATP7B protein] promotes the reaction [ATP7B protein binds to Copper] (PMID 16571664)
- ATOX1 protein results in decreased susceptibility to [cupric chloride results in increased abundance of Copper] (PMID 32278528)
- ATOX1 protein results in increased transport of Copper (PMID 18779306)
- Copper promotes the reaction [trans-(PtCl2(NH3)(thiazole)) binds to ATOX1 protein] (PMID 24469739)
- [cupric chloride results in increased abundance of Copper] which results in increased expression of ATOX1 mRNA (PMID 32278528)
- [NSC 689534 binds to Copper] which results in increased expression of ATP2B4 mRNA (PMID 20971185)
- [Copper co-treated with [arsenic trichloride results in increased abundance of Arsenic]] results in decreased expression of ATP5F1C mRNA (PMID 35809665)
- [NSC 689534 binds to Copper] which results in decreased expression of ATP5MC3 mRNA (PMID 20971185)
- [Disulfiram binds to Copper] which results in decreased expression of ATP5MK mRNA (PMID 24690739)
- [NSC 689534 binds to Copper] which results in increased expression of ATP6AP1L mRNA (PMID 20971185)
- [Disulfiram binds to Copper] which results in decreased expression of ATP6V0D1 mRNA (PMID 24690739)
- [NSC 689534 binds to Copper] which results in increased expression of ATP6V0D2 mRNA (PMID 20971185)
- [NSC 689534 binds to Copper] which results in decreased expression of ATP6V0E2 mRNA (PMID 20971185)
- [NSC 689534 binds to Copper] which results in increased expression of ATP6V1C1 mRNA (PMID 20971185)
- [Disulfiram binds to Copper] which results in decreased expression of ATP6V1G1 mRNA (PMID 24690739)
- ATP7A gene mutant form affects the reaction [STX5 mutant form results in decreased uptake of Copper] (PMID 21188142)
- ATP7A gene mutant form results in decreased abundance of Copper (PMID 15923132)
- ATP7A gene mutant form results in decreased export of and results in increased abundance of Copper (PMID 21034850)
- ATP7A gene mutant form results in increased abundance of Copper (PMID 15923132)
- ATP7A protein affects the metabolism of Copper (PMID 16890543)
- [ATP7A protein affects the oxidation of SCO1 protein] which affects the abundance of Copper (PMID 23345593)
- ATP7A protein affects the transport of Copper (PMID 17109627)
- ATP7A protein binds to Copper (PMID 22577880)
- ATP7A protein mutant form results in decreased abundance of Copper (PMID 11350187)
- ATP7A protein results in decreased abundance of Copper (PMID 14985339, 24522273)
- ATP7A protein results in decreased susceptibility to [cupric chloride results in increased abundance of Copper] (PMID 32278528)
- ATP7A protein results in decreased uptake of [cupric chloride results in increased abundance of Copper] (PMID 32278528)
- ATP7A protein results in increased export of Copper (PMID 16397091, 17975309, 18779306)
- ATP7A protein results in increased transport of Copper (PMID 21667063)
- [COMMD1 protein results in increased activity of ATP7A protein mutant form] which results in increased transport of Copper (PMID 21667063)
- Copper binds to and affects the folding of ATP7A protein (PMID 10841766)
- [Copper binds to ATP7A protein] which results in decreased oxidation of Copper (PMID 21646353)
- [Copper co-treated with Adenosine Triphosphate] results in increased phosphorylation of ATP7A protein (PMID 20964302)
- Copper results in increased phosphorylation of and affects the localization of ATP7A protein (PMID 19576997)
- Copper results in increased phosphorylation of and results in increased activity of ATP7A protein (PMID 17009961)
- Estrogens promotes the reaction [ATP7A protein affects the transport of Copper] (PMID 17109627)
- [NSC 689534 binds to Copper] which results in increased expression of ATP7A mRNA (PMID 20971185)
- [Tetradecanoylphorbol Acetate results in increased expression of ATP7A protein] which results in increased export of Copper (PMID 19205902)
- ATP7B gene mutant form inhibits the reaction [Copper results in increased expression of HMOX1 mRNA] (PMID 24892424)
- ATP7B gene mutant form inhibits the reaction [Copper results in increased expression of MT1X mRNA] (PMID 24892424)
- ATP7B gene mutant form promotes the reaction [Copper results in decreased abundance of Heme] (PMID 19888908)
- ATP7B gene mutant form promotes the reaction [Copper results in decreased abundance of protoporphyrin IX] (PMID 19888908)
- ATP7B gene mutant form results in decreased abundance of Copper (PMID 24368744)
- ATP7B gene mutant form results in increased susceptibility to Copper (PMID 24892424)
- ATP7B protein affects the transport of Copper (PMID 16632204, 17109627)
- ATP7B protein binds to Copper (PMID 16571664, 20032459)
- ATP7B protein mutant form results in decreased susceptibility to Copper (PMID 22898812)
- ATP7B protein mutant form results in increased abundance of Copper (PMID 16549536)
- [ATP7B protein mutant form results in increased oxidation of ATP7B protein] inhibits the reaction [ATP7B protein binds to Copper] (PMID 20032459)
- ATP7B protein polymorphism affects the localization of Copper (PMID 21406592)
- ATP7B protein results in decreased abundance of Copper (PMID 24522273)
- ATP7B protein results in decreased susceptibility to [cupric chloride results in increased abundance of Copper] (PMID 32278528)
- ATP7B protein results in increased export of Copper (PMID 17975309)
- ATP7B protein results in increased transport of Copper (PMID 11854914, 12544487)
- ATP7B protein results in increased uptake of [cupric chloride results in increased abundance of Copper] (PMID 32278528)
- Brefeldin A inhibits the reaction [Copper affects the localization of ATP7B protein] (PMID 10982773)
- [CLU protein co-treated with ATP7B protein] results in decreased export of Copper (PMID 21242307)
- [Copper co-treated with Adenosine Triphosphate] results in increased phosphorylation of ATP7B protein (PMID 20964302)
- Copper inhibits the reaction [bicinchoninic acid results in decreased phosphorylation of ATP7B protein] (PMID 11677246)
- Copper results in increased stability of and results in increased activity of and affects the localization of ATP7B protein polymorphism (PMID 21406592)
- INS protein inhibits the reaction [ATP7B protein affects the export of Copper] (PMID 17109627)
- Nocodazole inhibits the reaction [Copper affects the localization of ATP7B protein] (PMID 10982773)
- Penicillamine inhibits the reaction [ATP7B gene mutant form results in decreased abundance of Copper] (PMID 24368744)
- Zinc Sulfate inhibits the reaction [ATP7B gene mutant form results in decreased abundance of Copper] (PMID 24368744)
- [NSC 689534 binds to Copper] which results in increased expression of ATP8A1 mRNA (PMID 20971185)
- [NSC 689534 binds to Copper] which results in decreased expression of ATPSCKMT mRNA (PMID 20971185)
- [Chelating Agents binds to Copper] which results in decreased expression of ATR mRNA (PMID 30911355)
- [NSC 689534 binds to Copper] which results in decreased expression of ATRIP mRNA (PMID 20971185)
- [Disulfiram binds to Copper] which results in decreased expression of ATXN1L mRNA (PMID 24690739)
- [NSC 689534 binds to Copper] which results in decreased expression of AURKA mRNA (PMID 20971185)
- [NSC 689534 binds to Copper] which results in decreased expression of AURKB mRNA (PMID 20971185)
- [NSC 689534 binds to Copper] which results in increased expression of AVIL mRNA (PMID 20971185)
- [Chelating Agents binds to Copper] which results in increased expression of AXIN1 mRNA (PMID 30911355)
- [NSC 689534 binds to Copper] which results in increased expression of AXL mRNA (PMID 20971185)
- [Disulfiram binds to Copper] which results in decreased expression of AXUD1 mRNA (PMID 24690739)
- AZGP1 protein binds to Copper (PMID 23896426)
- Copper binds to and results in decreased folding of and results in decreased stability of B2M protein (PMID 16513784)
- Copper promotes the reaction [B2M protein binds to B2M protein] (PMID 17254602)
- Urea promotes the reaction [Copper promotes the reaction [B2M protein binds to B2M protein]] (PMID 17254602)
- [NSC 689534 binds to Copper] which results in increased expression of B3GNT5 mRNA (PMID 20971185)
- [NSC 689534 binds to Copper] which results in decreased expression of B3GNT7 mRNA (PMID 20971185)
- [NSC 689534 binds to Copper] which results in decreased expression of B4GALT2 mRNA (PMID 20971185)
- [NSC 689534 binds to Copper] which results in decreased expression of B4GAT1 mRNA (PMID 20971185)
- 2-(2-amino-3-methoxyphenyl)-4H-1-benzopyran-4-one inhibits the reaction [Copper results in increased expression of BACE1 mRNA] (PMID 18583042)
- CEP-11004 inhibits the reaction [Copper results in increased expression of BACE1 mRNA] (PMID 18583042)
- Curcumin inhibits the reaction [Copper results in increased expression of BACE1 mRNA] (PMID 18583042)
- ferulic acid inhibits the reaction [Copper results in increased expression of BACE1 mRNA] (PMID 18583042)
- Minocycline inhibits the reaction [Copper results in increased expression of BACE1 mRNA] (PMID 18583042)
- SB 203580 inhibits the reaction [Copper results in increased expression of BACE1 mRNA] (PMID 18583042)
- [NSC 689534 binds to Copper] which results in increased expression of BACH1 mRNA (PMID 20971185)
- [Chelating Agents binds to Copper] which results in decreased expression of BAD mRNA (PMID 30911355)
- [NSC 689534 binds to Copper] which results in decreased expression of BAG1 mRNA (PMID 20971185)
- [Disulfiram binds to Copper] which results in decreased expression of BAG3 mRNA (PMID 24690739)
- [NSC 689534 binds to Copper] which results in decreased expression of BARD1 mRNA (PMID 20971185)
- [Chelating Agents binds to Copper] which results in decreased expression of BAX mRNA (PMID 30911355)
- [Copper co-treated with Disulfiram] results in increased expression of BAX protein (PMID 23033007)
- [Lead co-treated with Cadmium co-treated with Mercury co-treated with Copper co-treated with Zinc co-treated with Manganese co-treated with Chromium co-treated with Nickel] results in increased expression of BAX protein (PMID 29115570)
- Luteolin affects the reaction [[Lead co-treated with Cadmium co-treated with Mercury co-treated with Copper co-treated with Zinc co-treated with Manganese co-treated with Chromium co-treated with Nickel] results in increased expression of BAX protein] (PMID 29115570)
- [Chelating Agents binds to Copper] which results in increased expression of BBC3 mRNA (PMID 30911355)
- [NSC 689534 binds to Copper] which results in increased expression of BBIP1 mRNA (PMID 20971185)
- [NSC 689534 binds to Copper] which results in increased expression of BBS12 mRNA (PMID 20971185)
- [Disulfiram binds to Copper] which results in increased expression of BBS2 mRNA (PMID 24690739)
- [NSC 689534 binds to Copper] which results in increased expression of BCAN mRNA (PMID 20971185)
- [Disulfiram binds to Copper] which results in decreased expression of BCCIP mRNA (PMID 24690739)
- [NSC 689534 binds to Copper] which results in increased expression of BCHE mRNA (PMID 20971185)
- [NSC 689534 binds to Copper] which results in decreased expression of BCKDK mRNA (PMID 20971185)
- [Chelating Agents binds to Copper] which results in increased expression of BCL10 mRNA (PMID 30911355)
- [NSC 689534 binds to Copper] which results in decreased expression of BCL11A mRNA (PMID 20971185)
- [Chelating Agents binds to Copper] which results in decreased expression of BCL2 protein (PMID 30911355)
- [Copper co-treated with Disulfiram] results in decreased expression of BCL2 protein (PMID 23033007)
- [Chelating Agents binds to Copper] which results in increased expression of BCL2A1 mRNA (PMID 30911355)
- [NSC 689534 binds to Copper] which results in decreased expression of BDH1 mRNA (PMID 20971185)
- [Chelating Agents binds to Copper] which results in decreased expression of BDNF mRNA (PMID 30911355)
- [Disulfiram binds to Copper] which results in increased expression of BDNF mRNA (PMID 24690739)
- [NSC 689534 binds to Copper] which results in decreased expression of BEND4 mRNA (PMID 20971185)
- [NSC 689534 binds to Copper] which results in increased expression of BEX2 mRNA (PMID 20971185)
- [NSC 689534 binds to Copper] which results in decreased expression of BEX3 mRNA (PMID 20971185)
- [Ascorbic Acid co-treated with Copper] affects the cleavage of BGLAP3 protein (PMID 11396734)
- BGLAP3 protein binds to Copper (PMID 11396734)
- [Chelating Agents binds to Copper] which results in increased expression of BICDL1 mRNA (PMID 31162603)
- [Chelating Agents binds to Copper] which results in increased expression of BID mRNA (PMID 30911355)
- [Copper co-treated with di-2-pyridylketone-4,4-dimethyl-3-thiosemicarbazone] results in increased cleavage of BID protein (PMID 21750178)
- [NSC 689534 binds to Copper] which results in decreased expression of BID mRNA (PMID 20971185)
- [Chelating Agents binds to Copper] which results in increased expression of BIRC2 mRNA (PMID 30911355)
- [Chelating Agents binds to Copper] which affects the expression of BIRC3 mRNA (PMID 30911355)
- [Chelating Agents binds to Copper] which results in decreased expression of BIRC5 mRNA (PMID 30911355)
- [NSC 689534 binds to Copper] which results in decreased expression of BIRC5 mRNA (PMID 20971185)
- [NSC 689534 binds to Copper] which results in decreased expression of BIVM mRNA (PMID 20971185)
- [NSC 689534 binds to Copper] which results in increased expression of BKGD mRNA (PMID 20971185)
- [NSC 689534 binds to Copper] which results in decreased expression of BLM mRNA (PMID 20971185)
- [NSC 689534 binds to Copper] which results in increased expression of BLVRB mRNA (PMID 20971185)
- [NSC 689534 binds to Copper] which results in increased expression of BLZF1 mRNA (PMID 20971185)
- [NSC 689534 binds to Copper] which results in increased expression of BMAL1 mRNA (PMID 20971185)
- [Chelating Agents binds to Copper] which results in decreased expression of BMP2 mRNA (PMID 30911355, 31162603)
- [Thiosemicarbazones binds to Copper] which results in increased expression of BMX protein (PMID 20931265)
- [NSC 689534 binds to Copper] which results in increased expression of BNIP3L mRNA (PMID 20971185)
- [Chelating Agents binds to Copper] which results in decreased expression of BOC mRNA (PMID 31162603)
- [Chelating Agents binds to Copper] which results in increased expression of BRAF mRNA (PMID 30911355)
- [NSC 689534 binds to Copper] which results in decreased expression of BRAT1 mRNA (PMID 20971185)
- [Chelating Agents binds to Copper] which results in increased expression of BRCA1 mRNA (PMID 30911355)
- [Disulfiram binds to Copper] which results in decreased expression of BRF2 mRNA (PMID 24690739)
- [NSC 689534 binds to Copper] which results in decreased expression of BRI3BP mRNA (PMID 20971185)
- [NSC 689534 binds to Copper] which results in increased expression of BTG1 mRNA (PMID 20971185)
- [Disulfiram binds to Copper] which results in decreased expression of BTK mRNA (PMID 24690739)
- [Disulfiram binds to Copper] which results in increased expression of BTN3A2 mRNA (PMID 24690739)
- [Chelating Agents binds to Copper] which results in decreased expression of BUB1 mRNA (PMID 30911355)
- [Chelating Agents binds to Copper] which results in decreased expression of BUB1B mRNA (PMID 30911355)
- [NSC 689534 binds to Copper] which results in decreased expression of BUB1B mRNA (PMID 20971185)
- [Chelating Agents binds to Copper] which results in increased expression of BUB3 mRNA (PMID 30911355)
- [Disulfiram binds to Copper] which results in decreased expression of C11ORF96 mRNA (PMID 24690739)
- [NSC 689534 binds to Copper] which results in increased expression of C11ORF96 mRNA (PMID 20971185)
- [NSC 689534 binds to Copper] which results in decreased expression of C15ORF39 mRNA (PMID 20971185)
- C1QC protein binds to Copper (PMID 23896426)
- [Chelating Agents binds to Copper] which results in increased expression of C1QL1 mRNA (PMID 31162603)
- [Disulfiram binds to Copper] which results in increased expression of C1R mRNA (PMID 24690739)
- C1S protein binds to Copper (PMID 23896426)
- [Disulfiram binds to Copper] which results in increased expression of C1S mRNA (PMID 24690739)
- [NSC 689534 binds to Copper] which results in increased expression of C1S mRNA (PMID 20971185)
- [NSC 689534 binds to Copper] which results in decreased expression of C21ORF58 mRNA (PMID 20971185)
- [NSC 689534 binds to Copper] which results in increased expression of C21ORF91 mRNA (PMID 20971185)
- [Disulfiram binds to Copper] which results in decreased expression of C2ORF42 mRNA (PMID 24690739)
- [Disulfiram binds to Copper] which results in decreased expression of C2ORF49 mRNA (PMID 24690739)
- C3 protein binds to Copper (PMID 23896426)
- [Disulfiram binds to Copper] which results in decreased expression of C3ORF52 mRNA (PMID 24690739)
- C4B protein binds to Copper (PMID 23896426)
- C4BPA protein binds to Copper (PMID 23896426)
- C5 protein binds to Copper (PMID 23896426)
- [NSC 689534 binds to Copper] which results in decreased expression of C5 mRNA (PMID 20971185)
- C6 protein binds to Copper (PMID 23896426)
- [NSC 689534 binds to Copper] which results in increased expression of C7ORF57 mRNA (PMID 20971185)
- C8B protein binds to Copper (PMID 23896426)
- C9 protein binds to Copper (PMID 23896426)
- [Disulfiram binds to Copper] which results in decreased expression of CA2 mRNA (PMID 24690739)
- [Disulfiram binds to Copper] which results in decreased expression of CA7 mRNA (PMID 24690739)
- [NSC 689534 binds to Copper] which results in decreased expression of CABLES1 mRNA (PMID 20971185)
- [NSC 689534 binds to Copper] which results in decreased expression of CACHD1 mRNA (PMID 20971185)
- [NSC 689534 binds to Copper] which results in increased expression of CACNA1A mRNA (PMID 20971185)
- [Chelating Agents binds to Copper] which results in increased expression of CACNA1G mRNA (PMID 30911355)
- [Chelating Agents binds to Copper] which results in decreased expression of CACNA2D2 mRNA (PMID 30911355)
- [Chelating Agents binds to Copper] which results in increased expression of CACNB1 mRNA (PMID 30911355)
- [Chelating Agents binds to Copper] which results in increased expression of CACNB4 mRNA (PMID 30911355)
- [Chelating Agents binds to Copper] which results in increased expression of CACNG8 mRNA (PMID 30911355)
- [Disulfiram binds to Copper] which results in decreased expression of CACYBP mRNA (PMID 24690739)
- [NSC 689534 binds to Copper] which results in decreased expression of CACYBP mRNA (PMID 20971185)
- [NSC 689534 binds to Copper] which results in decreased expression of CADPS2 mRNA (PMID 20971185)
- [NSC 689534 binds to Copper] which results in increased expression of CALCA mRNA (PMID 20971185)
- [Disulfiram binds to Copper] which results in decreased expression of CALCB mRNA (PMID 24690739)
- [Disulfiram binds to Copper] which results in increased expression of CALD1 mRNA (PMID 24690739)
- [Chelating Agents binds to Copper] which results in increased expression of CALM1 mRNA (PMID 30911355)
- [Chelating Agents binds to Copper] which results in decreased expression of CALM2 mRNA (PMID 30911355)
- [Chelating Agents binds to Copper] which results in decreased expression of CALM3 mRNA (PMID 30911355)
- [NSC 689534 binds to Copper] which results in decreased expression of CALML4 mRNA (PMID 20971185)
- CALR protein binds to Copper (PMID 15359738)
- [Chelating Agents binds to Copper] which results in decreased expression of CAPN1 mRNA (PMID 30911355)
- [Chelating Agents binds to Copper] which results in decreased expression of CARD10 mRNA (PMID 30911355)
- [NSC 689534 binds to Copper] which results in increased expression of CARD6 mRNA (PMID 20971185)
- [NSC 689534 binds to Copper] which results in increased expression of CARD8 mRNA (PMID 20971185)
- [Chelating Agents binds to Copper] which results in increased cleavage of CASP3 protein (PMID 30911355)
- [Chelating Agents binds to Copper] which results in increased expression of CASP3 mRNA (PMID 30911355)
- Chitosan metabolite inhibits the reaction [Copper results in increased activity of CASP3 protein] (PMID 25542178)
- [Copper binds to Isatin binds to 2-(2-aminoethyl)pyridine] which results in increased cleavage of CASP3 protein (PMID 17327230)
- [Copper binds to Isatin binds to trimethylenediamine] which results in increased cleavage of CASP3 protein (PMID 17327230)
- Copper inhibits the reaction [IAPP protein results in increased cleavage of CASP3 protein] (PMID 23793354)
- [Disulfiram binds to Copper] which results in increased activity of CASP3 protein (PMID 24690739)
- [Lead co-treated with Cadmium co-treated with Mercury co-treated with Copper co-treated with Zinc co-treated with Manganese co-treated with Chromium co-treated with Nickel] results in increased cleavage of CASP3 protein (PMID 29115570)
- Luteolin inhibits the reaction [[Lead co-treated with Cadmium co-treated with Mercury co-treated with Copper co-treated with Zinc co-treated with Manganese co-treated with Chromium co-treated with Nickel] results in increased cleavage of CASP3 protein] (PMID 29115570)
- [NSC 689534 binds to Copper] which results in increased activity of CASP3 protein (PMID 20971185)
